p-Coumaroyl quinic acid (cpd02595) in ModelSEED biochemistry

formula C16H17O8, charge -1, mass 337.0; SMILES O=C(/C=C/c1ccc(O)cc1)O[C@@H]1C[C@](O)(C(=O)[O-])C[C@@H](O)[C@H]1O; InChIKey BMRSEYFENKXDIS-OTCYKTEZSA-M

Synonyms: (1S,3R,4R,5R)-1,3,4-trihydroxy-5-[(2E)-3-(4-hydroxyphenyl)prop-2-enoyloxy]cyclohexanecarboxylate; 4-coumaroylquinate; trans-5-O-(4-coumaroyl)-D-quinate; trans-5-O-(4-coumaroyl)quinate; trans-(p-coumaroyl)-quinate; trans-5-O-(4-Coumaroyl)-D-quinate

KEGG C12208; MetaCyc 4-COUMAROYLQUINATE; ChEBI 57575

Formed in:
- p-Coumaroyl quinic acid [inside] <=> p-Coumaroyl quinic acid [outside] (rxn33069)
Consumed in:
- NADPH + O2 + H+ + p-Coumaroyl quinic acid => H2O + NADP + Chlorogenate (rxn03016, EC 1.14.13.36)
- p-Coumaroyl quinic acid => Chlorogenate (rxn04435)
- CoA + p-Coumaroyl quinic acid => 4-Coumaroyl-CoA + Quinate (rxn05136, EC 2.3.1.133)
- NADPH + O2 + p-Coumaroyl quinic acid => NADP + Chlorogenate (rxn30809)
- O2 + p-Coumaroyl quinic acid + Reduced flavin <=> H2O + H+ + Chlorogenate + Flavin (rxn43938)
- O2 + p-Coumaroyl quinic acid + reduced [NADPH--hemoprotein reductase] <=> H2O + H+ + Neochlorogenate + oxidized [NADPH--hemoprotein reductase] (rxn49048)